A lipid-related gene of Mus musculus (LIPID MAPS Proteome Database).

Similarity: Belongs to the MAL family. {ECO:0000305}.
Similarity: Contains 1 MARVEL domain. {ECO:0000255 PROSITE- ProRule:PRU00581}.
Subcellular Location: Membrane {ECO:0000305}; Multi-pass membrane protein {ECO:0000305}.
GO component: clathrin-coated vesicle (ISS); cytoplasmic membrane-bounded vesicle (ISS); Golgi membrane (ISS); integral component of membrane (IEA); membrane raft (ISS); plasma membrane (ISS)
Domains: Marvel domain; Myelin and lymphocyte (MAL) protein

The entry described above is Mall, mal, T cell differentiation protein-like (Mus musculus).